Regulon: TreR regulon
Species: Bacillus subtilis 168
Database: DBTBS 4.1
Description: repressor of the Tre operon which contains at least treP and treA; treR is located downstream of treA. Binding sites are palindromes. Trehalose-6-phosphate probably acts as an inducer.
Regulator gene: transcriptional regulator (TreR-trehalose)
Factor type: GntR
Positions: relative to the transcription start

Repressed targets (1):
Operon trePAR
  - treP, phosphotransferase system (PTS) trehalose-specific enzyme IIBC component: SigA promoter, site GTGTTGACTACCTGTATATACAGGAATACAATAT at -38:-5, Schock F & Dahl MK (1996): DB GS HB; SigA promoter, site TGATTATAAGTTGTATATACAAGTTATAAAAA at +6:+17, Schock F & Dahl MK (1996): DB GS HB
